The Starch-binding Domain-containing Protein, Stbd1 (Stbd1) Family (TC 9.B.207)

Transporter Classification Database family. Class 9: Incompletely Characterized Transport Systems; subclass 9.B: Putative transport proteins. 3 transport systems.

9.B.207.1.1  Starch-binding domain-containing protein, Stbd1 of 358 aas and one N-terminal TMS (Sun et al. 2016).
  Example: Stbd1 of Homo sapiens
  Substrates: starch, glycogen
  Protein: STBD1 (O95210) - Starch-binding domain-containing protein 1 - Homo sapiens (Human) - 1 TMS - Preautophagosomal structure membrane / Single-pass type III membrane protein

9.B.207.1.2  Starch-binding domain-containing protein, Stbd1 of 674 aas and 2 N-terminal TM
  Example: Stbd1 of Astyanax mexicanus (Blind cave fish) (Astyanax fasciatus mexicanus)
  Protein: W5L189 - Uncharacterized protein - Astyanax mexicanus (Blind cave fish) - 2 TMS

9.B.207.2.1  
  Substrates: starch, glycogen